RHEA:20637: glucose-fructose oxidoreductase

Enzyme classification: EC 1.1.99.28, glucose-fructose oxidoreductase
Equation: D-fructose + D-glucose = D-glucono-1,5-lactone + D-sorbitol
Left side:
- D-fructose [D-fructofuranose]: CHEBI:37721; formula C6H12O6, charge 0; SMILES OC[C@H]1OC(O)(CO)[C@@H](O)[C@@H]1O
- D-glucose [D-glucopyranose]: CHEBI:4167; formula C6H12O6, charge 0; SMILES OC[C@H]1OC(O)[C@H](O)[C@@H](O)[C@@H]1O
Right side:
- D-glucono-1,5-lactone: CHEBI:16217; formula C6H10O6, charge 0; SMILES O=C1O[C@H](CO)[C@@H](O)[C@H](O)[C@H]1O
- D-sorbitol [D-glucitol]: CHEBI:17924; formula C6H14O6, charge 0; SMILES OC[C@@H](O)[C@@H](O)[C@H](O)[C@@H](O)CO
Reaction SMILES (left to right): OC[C@H]1OC(O)(CO)[C@@H](O)[C@@H]1O.OC[C@H]1OC(O)[C@H](O)[C@@H](O)[C@@H]1O>>O=C1O[C@H](CO)[C@@H](O)[C@H](O)[C@H]1O.OC[C@@H](O)[C@@H](O)[C@H](O)[C@@H](O)CO
Status: approved, chemically balanced.
Gene Ontology function: GO:0047061 glucose-fructose oxidoreductase activity
Cross-references: MetaCyc 1.1.99.28-RXN; KEGG R00874

Enzymes curated in Swiss-Prot (1 proteins, 1 organisms):
- Zymomonas mobilis subsp. mobilis (strain ATCC 31821 / ZM4 / CP4): gfo, Glucose--fructose oxidoreductase (Q07982)

Literature: PMID:3745122, PMID:8994968, PMID:1537789, PMID:3356190
